Lmntd1 (MGI:MGI:1921321)
GO-CAM causal activity model. Organism: Mus musculus.

Annotated activities:
- Lmntd1 has no recorded molecular function [no data found: GO_REF:0000015]
- Lmntd1 acts causally upstream of or within cell population proliferation [direct assay: PMID 15688036]
Other statements:
- Lmntd1 (located in cytoplasm) [direct assay: PMID 15688036]
- Lmntd1 (located in nuclear envelope) [direct assay: PMID 15688036]
- Lmntd1 (located in nucleus) [direct assay: PMID 15688036]